Organism: Homo sapiens
Assembly: Heterotetramer

Components:
1. GRIN1 (Glutamate receptor ionotropic, NMDA 1, UniProt Q05586), 2 copies
2. GRIN2C (Glutamate receptor ionotropic, NMDA 2C, UniProt Q14957), 2 copies

Ligands: glycine (CHEBI:15428); L-glutamic acid (L-glutamate, CHEBI:16015); N-methyl-D-aspartic acid (NMDA, CHEBI:31882); D-serine (CHEBI:16523); calcium ion (Ca2+, CHEBI:29108)
Antagonists: magnesium ion (Mg2+, CHEBI:18420); zinc ion (Zn2+, CHEBI:29105); proton (H+, CHEBI:24636)
Disease: Intellectual disability [HP:0001249]: Subnormal intellectual functioning which originates during the developmental period. This has multiple potential etiologies, including genetic defects and perinatal insults.
PDB structures: 8e98, 8e97, 8e94, 8e93
EMDB maps: EMD-27959, EMD-27958, EMD-27955, EMD-27954, EMD-27953
ChEMBL targets: CHEMBL3038504
Evidence: physical interaction evidence used in manual assertion (ECO:0000353); wwpdb:8e92
References: PMID 24386575, PMID 22246434, PMID 25556790, PMID 19793963, PMID 26282925, PMID 24462099, PMID 36309015

Complex: NMDA receptor complex, GluN1-GluN2C
Complex Portal accession: CPX-286
Also called: N-methyl-D-aspartate receptor complex, GluN1-GluN2C; Glutamate NMDA receptor; GRIN1/GRIN2C; NMDA receptor complex, GluN1/2C

Voltage-gated ion channel of the ionotrophic glutamate receptor (iGluR) family that is characterised by high calcium permeability and very slow deactivation. Activated by simultaneous binding of glycine to GluN1 and L-glutamate to GluN2. Blocked by physiological concentrations of extracellular magnesium which is released by membrane depolarization. Predominantly post-synaptic receptor that mediates mostly the late/slow phase of the majority of the fast excitatory neurotransmission in the mammalian brain where it plays a key role in synaptic plasticity, synaptogenesis, excitotoxicity, memory acquisition and learning. Combinations of different receptor isoforms and their splice variants result in formation of ion channels with distinct spatiotemporal expression patterns and pharmacological and electrophysiological properties. Replacement of one or more subunits with GluN3A (Q8TCU5) or GluN3B (O60391) subunits results in relatively Ca2+-impermeable cation channels that are resistant to Mg2+. Dysfunctional NMDA receptors are implicated in various neurological disorders and injuries including depression, schizophrenia, Alzheimer's and Parkinson's disease, chronic and neuropathic pain, as well as neuronal loss following ischaemia or stroke.

Properties: Obligate heterotetramer formed around a central pore, with distinct domains that are arranged in parallel for all subunits. Topology of the N1/N2 units probably of 1-2-1-2 arrangement but some experiments suggest 1-1-2-2 arrangement. The GluN1 subunits occupy a proximal position, closer to the central axis of the channel pore than that of GluN2/N3 subunits. GluN1 and GluN3 bind allosteric activators glycine or D-serine and GluN2 binds allosteric activators L-glutamate or NMDA at the extracellular ligand-binding domain formed by the N1-N2/N3 heterodimers. NMDA mimicks the action of glutamate, specifically binds to GluN2 subunits and regulates the NMDA-type iGlu receptors only. Polyamines act as allosteric modulators by binding to the extracellular n-terminal domain (NTD). Zn2+ acts as an allosteric inhibitor by binding to the bilobed cleft of the NTD. H+ also acts as an allosteric inhibitor but its binding site remains uncertain. Mg2+ binds the "GluN2 S/L site" of the transmembrane domain.

Gene Ontology: cation transmembrane transport (GO:0098655); regulation of cation transmembrane transport (GO:1904062); positive regulation of excitatory postsynaptic membrane potential (GO:2000463); zinc ion binding (GO:0008270); proton binding (GO:1901691); magnesium ion binding (GO:0000287); plasma membrane (GO:0005886); postsynaptic membrane (GO:0045211); regulation of neuronal synaptic plasticity (GO:0048168); glycine binding (GO:0016594); N-methyl-D-aspartate selective glutamate receptor activity (GO:0004972); glutamate binding (GO:0016595); calcium ion binding (GO:0005509); ionotropic glutamate receptor signaling pathway (GO:0035235); extracellular-glutamate-gated ion channel activity (GO:0005234); positive regulation of synaptic transmission, glutamatergic (GO:0051968); voltage-gated cation channel activity (GO:0022843); N-methyl-D-aspartate selective glutamate receptor complex (GO:0017146)